Drug: Ferric derisomaltose (JAN/USAN)
KEGG drug D11808
Also called: Monoferric (TN); Monover (TN)

Properties:
* Formula: (C6H11O5[C6H10O5]aC6H13O5)y. xFe

Efficacy:
* Anti-anemic, Hematinic, Supplement (iron)

Class:
* Blood modifier agent
* DG01694  Iron preparation

Classification:
* USP drug classification > Electrolytes/Minerals/Metals/Vitamins > Electrolyte/ Mineral Replacement > Ferric Derisomaltose
* Therapeutic category of drugs in Japan > 3  Agents affecting metabolism > 32  Nutrients, tonics > 322  Mineral preparations > 3222  Iron compounds
* Drug groups > Blood modifier agent > DG01694  Iron preparation
* New drug approvals in Japan [br08318.html] > Drugs with new active ingredients
* New drug approvals in the USA, Europe and Japan [br08328.html] > Approval dates by FDA, EMA and PMDA

Comment:
* Therapeutic category: 3222
* Product: D11808<JP/US>

Cross-references:
* CAS: 1345510-43-1
* PubChem: 405226673
